lewisite
Oryctolagus cuniculus, Comparative Toxicogenomics Database, MeSH C035965

Lewisite results in increased expression of protein:
- CXCL8, MMP9, PTGS2, VEGFA (PMID 28973427)

Effects on cell and tissue processes:
- lewisite results in increased angiogenesis involved in wound healing, in Cornea (PMID 28973427)
- lewisite results in increased positive regulation of acute inflammatory response, in Cornea (PMID 28973427)
